RHEA:38111: D/L-glyceraldehyde reductase

Enzyme classification: EC 1.1.1.372, D/L-glyceraldehyde reductase
Equation: glycerol + NADP(+) = L-glyceraldehyde + NADPH + H(+)
Left side:
- glycerol: CHEBI:17754; formula C3H8O3, charge 0; SMILES OCC(O)CO
- NADP(+) [NADP(3−)]: CHEBI:58349; formula C21H25N7O17P3, charge -3; SMILES NC(=O)c1ccc[n+]([C@@H]2O[C@H](COP(=O)([O-])OP(=O)([O-])OC[C@H]3O[C@@H](n4cnc5c(N)ncnc54)[C@H](OP(=O)([O-])[O-])[C@@H]3O)[C@@H](O)[C@H]2O)c1
Right side:
- L-glyceraldehyde: CHEBI:27975; formula C3H6O3, charge 0; SMILES O=C[C@@H](O)CO
- NADPH [NADPH(4−)]: CHEBI:57783; formula C21H26N7O17P3, charge -4; SMILES NC(=O)C1=CN([C@@H]2O[C@H](COP(=O)([O-])OP(=O)([O-])OC[C@H]3O[C@@H](n4cnc5c(N)ncnc54)[C@H](OP(=O)([O-])[O-])[C@@H]3O)[C@@H](O)[C@H]2O)C=CC1
- H(+) [hydron]: CHEBI:15378; formula H, charge 1; SMILES [H+]
Reaction SMILES (left to right): OCC(O)CO.NC(=O)C1=CC=C[N+]([C@@H]2O[C@H](COP(=O)([O-])OP(=O)([O-])OC[C@H]3O[C@@H](N4C=NC5=C4N=CN=C5N)[C@H](OP(=O)([O-])[O-])[C@@H]3O)[C@@H](O)[C@H]2O)=C1>>[H]C(=O)[C@@H](O)CO.NC(=O)C1=CN([C@@H]2O[C@H](COP(=O)([O-])OP(=O)([O-])OC[C@H]3O[C@@H](N4C=NC5=C4N=CN=C5N)[C@H](OP(=O)([O-])[O-])[C@@H]3O)[C@@H](O)[C@H]2O)C=CC1.[H+]
Status: approved, chemically balanced.
Gene Ontology function: GO:0008106 alcohol dehydrogenase (NADP+) activity
Cross-references: MetaCyc RXN-11382; KEGG R10563
Specific form of: an alditol + NADP(+) = an aldose + NADPH + H(+) (RHEA:12789)

Enzymes curated in Swiss-Prot (15 proteins, 10 organisms):
- Homo sapiens (Human): AKR1A1, Aldo-keto reductase family 1 member A1 (P14550; experimental; PMID:10510318); AKR1B1, Aldo-keto reductase family 1 member B1 (P15121; experimental; PMID:10510318, PMID:12732097, PMID:1332968, PMID:1936586, PMID:21329680, PMID:8245005)
- Mus musculus (Mouse): Akr1b1, Aldo-keto reductase family 1 member B1 (P45376; by similarity); Akr1a1, Aldo-keto reductase family 1 member A1 (Q9JII6; experimental; PMID:22820017)
- Rattus norvegicus (Rat): Akr1b1, Aldo-keto reductase family 1 member B1 (P07943; by similarity); Akr1a1, Aldo-keto reductase family 1 member A1 (P51635; experimental; PMID:22820017)
- Sus scrofa (Pig): AKR1A1, Aldo-keto reductase family 1 member A1 (P50578; experimental; PMID:12732097); AKR1B1, Aldo-keto reductase family 1 member B1 (P80276; by similarity)
- Trichoderma reesei (Filamentous fungus) (Hypocrea jecorina): gld1, D/L-glyceraldehyde reductase (Q0GYU5; experimental; PMID:16930134)
- Bos taurus (Bovine): AKR1B1, Aldo-keto reductase family 1 member B1 (P16116; by similarity); AKR1A1, Aldo-keto reductase family 1 member A1 (Q3ZCJ2; by similarity)
- Cricetulus griseus (Chinese hamster) (Cricetulus barabensis griseus): AKR1A1, Aldo-keto reductase family 1 member A1 (O70473; by similarity)
- Drosophila melanogaster (Fruit fly): Ar1, Aldo-keto reductase 1B (M9PF61; by similarity)
- Oryctolagus cuniculus (Rabbit): AKR1B1, Aldo-keto reductase family 1 member B1 (P15122; by similarity)
- Pongo abelii (Sumatran orangutan) (Pongo pygmaeus abelii): AKR1A1, Aldo-keto reductase family 1 member A1 (Q5R5D5; by similarity)

Literature: PMID:16930134, PMID:12732097, PMID:22820017
